Assessment of Drug-Induced Liver Injury through Cell Morphology and Gene Expression Analysis
Assessment of Drug-Induced Liver Injury through Cell Morphology and Gene Expression Analysis. Vanille Lejal, et al. Chem Res Toxicol. 2023 Sep 18;36(9):1456-1470. PMC10523580, F7

Schematic representation of pathway analysis results for clusters of the CP_DILIs_pos_neg dataset and their link to different hepatic pathologies. Cluster numbers are specified in superscript above the involved pathway or hepatic pathology. Clusters 6, 27, 31, 35, and 48 are not included in the figure due to the lack of informative pathway analysis results. ECM, extracellular matrix; ER, endoplasmic reticulum; HCC, hepatocellular carcinoma; NAFLD, nonalcoholic fatty liver disease. The figure was partly generated using Servier Medical Art, provided by Servier, licensed under a Creative Commons Attribution 3.0 unported license.

Text mining of the figure suggests these Homo sapiens genes: HYCC1, TGFB1, TGFB2, TGFB3, SETD2, TP53, TP63, TP73, FAS, FASN, CD36, FAT1, APLNR, IL17A, AKT1, AKT2, AKT3, PIK3CA, PIK3CB, PIK3CD, PIK3CG, PIK3R3, PIK3R4, PIK3R5, PIK3R6, PIK3R1, PIK3R2, ESR2, MAPK1, MAPK3, MAPK11, MAPK12, MAPK13, MAPK14, MAPK8, MAPK9, MAPK10
